Sulphate reduction at low pH by aSRB with different electron donors and implications on sulphide and proton generation
Acidophilic sulphate‐reducing bacteria: Diversity, ecophysiology, and applications. Luis Felipe Valdez‐Nuñez, et al. Environ Microbiol Rep. 2024 Oct;16(5). PMC11471286, F2

Sulphate reduction at low pH by aSRB with different electron donors and implications on sulphide and proton generation. (1) Organic electron donors occur in their protonated form outside the cell (pH <3.0). When transported intracellularly, they dissociate at the circumneutral pH of the cytoplasm (pH ~ 6.0), releasing protons. Once inside, organic electron donors are oxidized completely or incompletely to obtain electrons for sulphate reduction. (2) Inorganic electron donors such as H2 use hydrogenase and c3‐type cytochrome‐Hmc‐Qcr complexes to transfer the electrons for sulphate reduction. (3) Sulphate reduction could be performed by a common (6‐electron transfer) or by an alternative trithionate pathway (three 2‐electron transfer steps), resulting in the release of HS− outside the cell. (4) H2S is the predominant species outside the cell due to the external pH (<3), allowing it to react with metals to produce poorly‐soluble metal sulphides (MeS). (5) Intracellular H2S is toxic as it can react with iron present in ferredoxin or cytochromes, inhibiting the electron transport chain. Finally, (6) protons outside the cell need to enter the cell for ATP generation by ATP synthase. However, the low proton permeability in acidophilic cells could affect ATP generation. To maintain a proton equilibrium, other ions (such as K+) are likely used as counter‐ions. Dashed arrows show electron transfers for sulphate reduction. Dashed square represents a hypothetical process (Created with BioRender)

Candidate Homo sapiens genes, from OCR of the figure and alias matching: FES, C2, SLC25A15, ADAM2, ATP8A2, KLK3, SH2B2, PIGP, MMP12, ME1, MKS1, WDTC1
